Sco-GEM: Inorganic Ion Transport and Metabolism
Organism: Streptomyces coelicolor A3(2)
2 reactions and 2 genes.
The model file names no subsystems; reactions are grouped by the subsystem or pathway that their identifiers have in BiGG, VMH, KEGG or MetaCyc, so a group may be only a fragment of its pathway.

1. arsenate reductase, EC 1.20.4.1
   arsenate + 2 mycothiol (reduced) => arsenite + H2O + Mycothione  (cytoplasm)
   Genes: SCO2206 or arsC
   MetaNetX MNXR96113

2. Hydrogen sulfide oxidation
   Hydrogen sulfide + 2 O2 => 2 H+ + Sulfate  (cytoplasm)
   Genes: none (spontaneous)
   MetaNetX MNXR100493

Genes: SCO2206, arsC